One subsystem of RECON1, a genome-scale metabolic model of Homo sapiens: 26 reactions.

Boundary reactions, nucleus, leaves the system: 13-cis-oxo-retinoic acid; 13-cis-retinoate; DATP; DCTP; DGTP; DTTP; 4 hydroxy retinoic acid; 4-oxo-retonoic acid.
Boundary reactions, lysosome, leaves the system: Asn X Ser FSLASH Thr l; Ser FSLASH Thr g; Protein-linked serine residue (glycosaminoglycan attachment site).
Boundary reactions, cytosol, leaves the system: Alpha-Tocopherol; Alpha-Tocotrienol; Beta-Tocopherol; 2-keto-3-deoxy-D-glycero-D-galactononic acid; Melanin c; Spermine; Gamma-Tocopherol.
Boundary reactions, mitochondria, leaves the system: DATP; DCTP; DGTP; DTTP.
Boundary reactions, golgi apparatus, leaves the system: DsT antigen g; STn antigen g.
Boundary reactions, endoplasmic reticulum, leaves the system: Ethanolamine phosphate; Glycophosphatidylinositol (GPI) signal sequence (C-terminal peptide).

Subsystem: Intracellular demand